Tarbp2 (MGI:MGI:103027)
Organism: Mus musculus
Type: Gene Ontology causal activity model

Annotated activities:
- Tarbp2 acts causally upstream of or within single fertilization [mutant phenotype: PMID 10369260]
- Tarbp2 acts causally upstream of or within spermatid development [mutant phenotype: PMID 10369260]
- Tarbp2 acts causally upstream of or within skeletal muscle tissue regeneration [mutant phenotype: PMID 27159388]
- Tarbp2 acts causally upstream of or within positive regulation of muscle cell differentiation [mutant phenotype: PMID 27159388]
- Tarbp2 acts causally upstream of or within positive regulation of translation [mutant phenotype: PMID 10369260]
- Tarbp2 acts causally upstream of or within neural precursor cell proliferation [direct assay: PMID 28174252]
- Tarbp2 acts causally upstream of or within multicellular organism growth [mutant phenotype: PMID 10369260]
- Tarbp2 acts causally upstream of or within regulation of miRNA processing [mutant phenotype: PMID 27159388]
Other statements:
- Tarbp2 (part of RISC complex) [direct assay: PMID 22503104]